Organism: Saccharomyces cerevisiae S288C
EC: 1.1.1.42

Function:
May function in the production of NADPH for fatty acid and sterol synthesis.

Reactions catalysed:
Isocitric acid + NADP => Carbon dioxide + Hydrogen Ion + NADPH + Oxoglutaric acid

Enzyme or complex: Isocitric dehydrogenase 2, CYTOSOLIC (Isocitrate dehydrogenase [NADP] cytoplasmic, IDP2, UniProt P41939)